kuntai capsule
Rattus norvegicus, Comparative Toxicogenomics Database, MeSH C000620717

Kuntai capsule results in increased expression of protein:
- Casp8, Casp9 (PMID 27597876)

Kuntai capsule results in increased secretion of protein:
- Tnf (PMID 27597876)

Interactions in context:
- kuntai capsule results in increased cleavage of and results in increased activity of CASP3 protein (PMID 27597876)

Effects on cell and tissue processes:
- kuntai capsule results in increased positive regulation of apoptotic process, in Endometrium (PMID 27597876)
